Causal activity model. Organism: Saccharomyces cerevisiae S288C.

1. glycosylceramide flippase activity, enabled by DNF2 [PMID 33060204]
   input: glycosylceramide [PMID 33060204]
   occurs in: plasma membrane [PMID 33060204]
   part of: ceramide translocation [PMID 33060204]

Gene products: DNF2

Model: enabled by DNF2 Scer